Operon: inaA
Organism: Escherichia coli K-12 MG1655
Source: RegulonDB 14.5
Location: 2348822-2349472, reverse strand
Promoter sequences: the transcription start is the capital letter

Genes in order:
1. inaA (b2237): putative lipopolysaccharide kinase InaA

Transcription units:
- inaA, from promoter inaAp (sigma70), start -27 from inaA, sequence ttcattaatacgacacgtttcattaagattttcctcaggtaaccacctatagtcattgtcGttaataaaaatgacaggcga; activated by SoxS, MarA, Rob; repressed by GcvB. Unrated evidence, PMID 22753060.
